isoelisabethatriene synthase
Rhea reaction RHEA:59236

Enzyme classification: EC 4.2.3.203, isoelisabethatriene synthase
Equation: (2E,6E,10E)-geranylgeranyl diphosphate = isoelisabethatriene + diphosphate
Left side:
- (2E,6E,10E)-geranylgeranyl diphosphate [2-trans,6-trans,10-trans-geranylgeranyl diphosphate(3−)]: CHEBI:58756; formula C20H33O7P2, charge -3; SMILES CC(C)=CCC/C(C)=C/CC/C(C)=C/CC/C(C)=C/COP(=O)([O-])OP(=O)([O-])[O-]
Right side:
- isoelisabethatriene: CHEBI:142543; formula C20H32, charge 0; SMILES CC(C)=CCC[C@@H](C)[C@@H]1CC[C@@H](C)C2=C1C=C(C)CC2
- diphosphate [diphosphate(3−)]: CHEBI:33019; formula HO7P2, charge -3; SMILES O=P([O-])([O-])OP(=O)([O-])O
Reaction SMILES (left to right): CC(C)=CCC/C(C)=C/CC/C(C)=C/CC/C(C)=C/COP(=O)([O-])OP(=O)([O-])[O-]>>[H][C@@]1([C@H](C)CCC=C(C)C)CC[C@@H](C)C2=C1C=C(C)CC2.O=P([O-])([O-])OP(=O)([O-])O
Status: approved, chemically balanced.
Cross-references: MetaCyc RXN-20048; KEGG R12363

Enzymes curated in Swiss-Prot (1 proteins, 1 organisms):
- Streptomyces clavuligerus: SCLAV_p0765, Hydropyrene synthase (D5SK09; physiological direction left-to-right; experimental; PMID:25605043, PMID:28696553)

Literature: PMID:28696553
